RNF20: innate immunity interactions
Curated in InnateDB. Organism: Homo sapiens.

Ubiquitination reaction involving RNF20 and UBB (ubiquitination reaction). ubiquitinase assay, T cell, T-lymphocyte cell line, PMID 24816145